Pathway figure: Standards for practical intravenous rapid drug desensitization & delabeling: A WAO committee statement
Paper: Standards for practical intravenous rapid drug desensitization & delabeling: A WAO committee statement. Emilio Alvarez-Cuesta, et al. World Allergy Organ J. 2022 Jun;15(6):100640. PMC9163606, F2a
Automatic matches of the figure's words to Homo sapiens gene names (unchecked): INSRR, YES1, DPT, FANCB, IL1A, IL1B

Caption: Pathway for the assessment and management of drug hypersensitivity reactions to biological agents.
